Torres2019 - Contextualized P. pastoris GSMM under glucose growth and various oxygenation levels (BioModels MODEL1910040001): Transport, Peroxisomal
Organism: Komagataella pastoris
65 reactions and 4 genes.

1. 3-(4-hydroxyphenyl)pyruvate peroxisomal transport via proton symport
   H+ [cytosol] + 3-(4-Hydroxyphenyl)pyruvate [cytosol] -> H+ [peroxisome] + 3-(4-Hydroxyphenyl)pyruvate [peroxisome]

2. 4-hydroxy-2-oxoglutarate peroxisomal transport via diffusion
   4-Hydroxy-2-oxoglutarate [peroxisome] -> 4-Hydroxy-2-oxoglutarate [cytosol]

3. acetylcarnitine transport out of peroxisome
   O-Acetylcarnitine [peroxisome] -> O-Acetylcarnitine [cytosol]

4. acetate transport, peroxisomal
   Acetate [cytosol] -> Acetate [peroxisome]

5. CO2 peroxisomal transport
   CO2 [cytosol] <-> CO2 [peroxisome]

6. carnitine transport into peroxsiome
   Carnitine [cytosol] -> Carnitine [peroxisome]

7. acetylcarnitine/carnitine mitochondrial shuttle
   Carnitine [cytosol] + O-Octanoylcarnitine [peroxisome] <-> Carnitine [peroxisome] + O-Octanoylcarnitine [cytosol]

8. cystathione peroxisomal transport
   L-Cystathionine [cytosol] -> L-Cystathionine [peroxisome]

9. L-erythro-4-hydroxyglutamate peroxisomal transport via diffusion
   L-erythro-4-Hydroxyglutamate [cytosol] -> L-erythro-4-Hydroxyglutamate [peroxisome]

10. fatty acid peroxisomal transport
   Decanoate [cytosol] -> Decanoate [peroxisome]

11. fatty acid peroxisomal transport
   Dodecanoate [cytosol] -> Dodecanoate [peroxisome]

12. fatty acid peroxisomal transport
   octanoate [cytosol] -> octanoate [peroxisome]

13. glyoxylate transport, peroxisomal
   Glyoxylate [cytosol] -> Glyoxylate [peroxisome]

14. Homocysteine peroxisomal transport via proton symport
   H+ [peroxisome] + L-Homocysteine [peroxisome] -> H+ [cytosol] + L-Homocysteine [cytosol]

15. malate/oxaloacetate shuttle
   Oxaloacetate [cytosol] + L-Malate [peroxisome] <-> L-Malate [cytosol] + Oxaloacetate [peroxisome]

16. NMN peroxisomal transport via proton symport
   H+ [cytosol] + Nicotinamide D-ribonucleotide [cytosol] <-> H+ [peroxisome] + Nicotinamide D-ribonucleotide [peroxisome]

17. phosphate peroxisomal transport via proton symport
   H+ [cytosol] + Phosphate [cytosol] <-> H+ [peroxisome] + Phosphate [peroxisome]

18. pyruvate peroxisomal transport via proton symport
   H+ [peroxisome] + Pyruvate [peroxisome] -> H+ [cytosol] + Pyruvate [cytosol]

19. tyrosine mitochondrial transport via proton symport
   H+ [peroxisome] + L-Tyrosine [peroxisome] -> H+ [cytosol] + L-Tyrosine [cytosol]

20. fatty acid peroxisomal transport via ABC system
   H2O [cytosol] + ATP [cytosol] + Tetradecenoyl-CoA [cytosol] -> H+ [cytosol] + Phosphate [cytosol] + ADP [cytosol] + Tetradecenoyl-CoA [peroxisome]
   Genes: COBRAProtein181 or COBRAProtein180

21. fatty acyl-CoA peroxisomal transport via ABC system
   H2O [cytosol] + ATP [cytosol] + Hexadecenoyl-CoA [cytosol] -> H+ [cytosol] + Phosphate [cytosol] + ADP [cytosol] + Hexadecenoyl-CoA [peroxisome]
   Genes: COBRAProtein181 or COBRAProtein180

22. oxidized thioredoxin peroxisomal transport via diffusion
   Oxidized thioredoxin [cytosol] <-> Oxidized thioredoxin [peroxisome]

23. reduced thioredoxin peroxisomal transport via diffusion
   Reduced thioredoxin [cytosol] <-> Reduced thioredoxin [peroxisome]

24. coenzyme A transport, peroxisomal
   CoA [peroxisome] -> CoA [cytosol]

25. D-Alanine transport to perixosome
   D-Alanine [cytosol] <-> D-Alanine [peroxisome]

26. Diphosphate transporter, peroxisome
   Diphosphate [peroxisome] -> Diphosphate [cytosol]

27. succinate transporter, peroxisome
   Succinate [peroxisome] <-> Succinate [cytosol]

28. Crotonoyl-CoA transport into peroxisomes via diffusion
   Crotonoyl-CoA [peroxisome] <-> Crotonoyl-CoA [cytosol]

29. peroxisomal transport of (9Z,12Z,15Z)-Octadecatrienoyl-CoA
   H2O [cytosol] + ATP [cytosol] + (9Z,12Z,15Z)-Octadecatrienoyl-CoA [cytosol] -> H+ [cytosol] + Phosphate [cytosol] + ADP [cytosol] + (9Z,12Z,15Z)-Octadecatrienoyl-CoA [peroxisome]
   Genes: COBRAProtein181 or COBRAProtein180

30. peroxisomal transport of tetracosanoyl-CoA
   H2O [cytosol] + ATP [cytosol] + Tetracosanoyl-CoA [cytosol] -> H+ [cytosol] + Phosphate [cytosol] + ADP [cytosol] + Tetracosanoyl-CoA [peroxisome]
   Genes: COBRAProtein181 or COBRAProtein180

31. peroxisomal transport of hexacosanoyl-CoA
   H2O [cytosol] + ATP [cytosol] + Hexacosanoyl-CoA [cytosol] -> H+ [cytosol] + Phosphate [cytosol] + ADP [cytosol] + Hexacosanoyl-CoA [peroxisome]
   Genes: COBRAProtein181 or COBRAProtein180

32. aspartate-glutamate peroxisomal shuttle
   L-Aspartate [cytosol] + L-Glutamate [peroxisome] <-> L-Glutamate [cytosol] + L-Aspartate [peroxisome]

33. carnitine-acetylcarnitine carrier, peroxisomal
   Carnitine [cytosol] + O-Acetylcarnitine [peroxisome] -> O-Acetylcarnitine [cytosol] + Carnitine [peroxisome]

34. ammonia peroxisomal transport
   Ammonium [peroxisome] -> Ammonium [cytosol]

35. fatty acyl-CoA peroxisomal transport via ABC system
   H2O [cytosol] + ATP [cytosol] + Octadecynoyl-CoA [cytosol] -> H+ [cytosol] + Phosphate [cytosol] + ADP [cytosol] + Octadecynoyl-CoA [peroxisome]
   Genes: COBRAProtein181 or COBRAProtein180

36. Methanol peroxisomal transport
   Methanol [cytosol] <-> Methanol [peroxisome]

37. oxygen peroxisomal transport
   Oxygen [peroxisome] <-> Oxygen [cytosol]

38. AMP/ATP transporter, peroxisomal
   ATP [cytosol] + AMP [peroxisome] + H+ [peroxisome] -> H+ [cytosol] + AMP [cytosol] + ATP [peroxisome]
   Genes: COBRAProtein691 or COBRAProtein690

39. ADP/ATP transporter, peroxisomal
   ATP [cytosol] + H+ [peroxisome] + ADP [peroxisome] -> H+ [cytosol] + ADP [cytosol] + ATP [peroxisome]
   Genes: COBRAProtein691 or COBRAProtein690

40. fatty acid peroxisomal transport via ABC system
   H2O [cytosol] + ATP [cytosol] + Tetradecanoyl-CoA [cytosol] -> H+ [cytosol] + Phosphate [cytosol] + ADP [cytosol] + Tetradecanoyl-CoA [peroxisome]
   Genes: COBRAProtein181 or COBRAProtein180

41. fatty acyl-CoA peroxisomal transport via ABC system
   H2O [cytosol] + ATP [cytosol] + Palmitoyl-CoA [cytosol] -> H+ [cytosol] + Phosphate [cytosol] + ADP [cytosol] + Palmitoyl-CoA [peroxisome]
   Genes: COBRAProtein181 or COBRAProtein180

42. fatty acyl-CoA transport via ABC system
   H2O [cytosol] + ATP [cytosol] + Stearoyl-CoA [cytosol] -> H+ [cytosol] + Phosphate [cytosol] + ADP [cytosol] + Stearoyl-CoA [peroxisome]
   Genes: COBRAProtein181 or COBRAProtein180

43. fatty acyl-CoA peroxisomal transport via ABC system
   H2O [cytosol] + ATP [cytosol] + Octadecenoyl-CoA [cytosol] -> H+ [cytosol] + Phosphate [cytosol] + ADP [cytosol] + Octadecenoyl-CoA [peroxisome]
   Genes: COBRAProtein181 or COBRAProtein180

44. H2O transport, peroxisomal
   H2O [cytosol] -> H2O [peroxisome]

45. Dihydroxyacetone peroxisomal transport
   Dihydroxyacetone [peroxisome] <-> Dihydroxyacetone [cytosol]

46. Glyceraldehyde 3-phosphate peroxisomal transport
   Glyceraldehyde 3-phosphate [peroxisome] <-> Glyceraldehyde 3-phosphate [cytosol]

47. formaldehyde peroxisomal transport
   Formaldehyde [peroxisome] <-> Formaldehyde [cytosol]

48. xylulose-5-phosphate transport
   D-Xylulose 5-phosphate [cytosol] <-> D-Xylulose 5-phosphate [peroxisome]

49. peroxisomal transport of eicosanoyl-CoA
   H2O [cytosol] + ATP [cytosol] + Eicosanoyl-CoA [cytosol] -> H+ [cytosol] + Phosphate [cytosol] + ADP [cytosol] + Eicosanoyl-CoA [peroxisome]
   Genes: COBRAProtein181 or COBRAProtein180

50. peroxisomal transport of docosanoyl-CoA
   H2O [cytosol] + ATP [cytosol] + Docosanoyl-CoA [cytosol] -> H+ [cytosol] + Phosphate [cytosol] + ADP [cytosol] + Docosanoyl-CoA [peroxisome]
   Genes: COBRAProtein181 or COBRAProtein180

51. Dihydroxyacetone phosphate transport from peroxisomes
   Dihydroxyacetone phosphate [peroxisome] <-> Dihydroxyacetone phosphate [cytosol]

52. Tetradecanoate transport out of peroxisome
   tetradecanoate [peroxisome] -> tetradecanoate [cytosol]

53. Tetradecenoate transport out of peroxisome
   tetradecenoate [peroxisome] -> tetradecenoate [cytosol]

54. Hexadecanoate transport out of peroxisome
   Hexadecanoate [peroxisome] -> Hexadecanoate [cytosol]

55. Hexadecenoate transport out of peroxisome
   Hexadecenoate [peroxisome] -> Hexadecenoate [cytosol]

56. Octadecanoate transport out of peroxisome
   octadecanoate [peroxisome] -> octadecanoate [cytosol]

57. Octadecenoate transport out of peroxisome
   octadecenoate [peroxisome] -> octadecenoate [cytosol]

58. Octadecadienoate transport out of peroxisome
   octadecadienoate [peroxisome] -> octadecadienoate [cytosol]

59. Octadecadienoate transport out of peroxisome
   (9Z,12Z,15Z)-Octadecatrienoic acid [peroxisome] -> (9Z,12Z,15Z)-Octadecatrienoic acid [cytosol]

60. Hexacosanoate transport out of peroxisome
   hexacosanoate [peroxisome] -> hexacosanoate [cytosol]

61. AKG transporter, peroxisome
   2-Oxoglutarate [peroxisome] -> 2-Oxoglutarate [cytosol]

62. alpha-ketoglutarate/malate transporter into peroxisomes
   2-Oxoglutarate [cytosol] + L-Malate [peroxisome] -> L-Malate [cytosol] + 2-Oxoglutarate [peroxisome]

63. citrate/malate antiport into peroxisome
   L-Malate [peroxisome] + Citrate [cytosol] -> L-Malate [cytosol] + Citrate [peroxisome]

64. Citrate transport into peroxisomes via diffusion
   Citrate [peroxisome] -> Citrate [cytosol]

65. citrate/isocitrate antiport into peroxisome
   Isocitrate [peroxisome] + Citrate [cytosol] -> Isocitrate [cytosol] + Citrate [peroxisome]

Genes: COBRAProtein181, COBRAProtein180, COBRAProtein691, COBRAProtein690